PGK1 (Homo sapiens): relations recorded in Comparative Toxicogenomics Database
Pathway Commons computed the links between genes from records about chemicals. Many just mean that two genes share a chemical or a treatment in the cited papers.

PGK1 has its expression controlled by HIF1A [PMID 9436976, 10353251, 14645546, 23958427, 30448556]; IL15 [PMID 27129235].
PGK1 has its state changed by ABCC1 [PMID 12018890, 23052202, 26598702]; AQP7 [PMID 11972053, 32406909]; AQP9 [PMID 11972053, 15336539, 16968895, 19100828, 19341753, 23563754 and 3 more]; AS3MT [PMID 28537708, 32406909]; ATOX1 [PMID 15359738, 32278528]; ATP7A [PMID 11350187, 14985339, 15359738, 15467011, 15923132, 21336677 and 5 more]; ATP7B [PMID 15359738, 16549536, 24368744, 24522273, 32278528]; CLDN3 [PMID 15359738, 23053666]; CLDN4 [PMID 15359738, 23053666]; CSF3 [PMID 22940758, 26598702]; CTSL [PMID 23968587, 32406909]; CXCL8 [PMID 25435355, 28238931]; FLOT1 [PMID 22669515, 25895662]; FLOT2 [PMID 22669515, 25895662]; GSTO1 [PMID 16930657, 32406909]; HSPA1A [PMID 25435355, 31730894]; MTHFR [PMID 15359738, 24583748]; OGA; PNP [PMID 12928150, 19248796, 32406909]; SCO1 [PMID 15359738, 21563821]; SCO2 [PMID 15359738, 21563821, 23345593]; SELENBP1 [PMID 15359738, 23720494]; SLC2A1 [PMID 17064664, 26598702]; SLC31A1 [PMID 15359738, 25594011, 32278528]; SLC31A2 [PMID 15359738, 24522273].
PGK1 has its state changed by SLCO1B1 [PMID 16479312, 32406909]; SMIM1 [PMID 15359738, 23720494].
PGK1 is affected by (-)-epigallocatechin 3-gallate [PMID 31195006]; (R,R,R)-alpha-tocopherol [PMID 18603805]; (Z)-3-butylidenephthalide [PMID 23770345]; 1,10-phenanthroline [PMID 19502547]; 1,4-benzoquinone [PMID 30448556]; 2,3,7,8-tetrachlorodibenzodioxine [PMID 15667827, 16466705, 21215274, 23152189]; 2,6-di-tert-butyl-4-methylphenol [PMID 18603805]; 3,3',5,5'-tetrabromobisphenol A [PMID 30098271]; 4,4'-sulfonyldiphenol [PMID 34186270]; 5-chloro-7-iodoquinolin-8-ol [PMID 19502547]; Arsenic [PMID 25304211]; Arsenic Trioxide [PMID 22521957, 26598702]; Bisphenol B [PMID 34186270]; CH-223191 [PMID 23152189]; Copper; Delta(9)-tetrahydrocannabinol [PMID 18163980]; FR900359 [PMID 37730182]; Glyphosate [PMID 31295307]; N(alpha)-methyl-L-tryptophan [PMID 31054353]; N-methyl-N'-nitro-N-nitrosoguanidine [PMID 12634122]; Resveratrol [PMID 15582268]; Salinomycin [PMID 19682730]; Trolox [PMID 18603805]; Yessotoxin [PMID 30679557]; Zinc deficiency [PMID 15226459].
PGK1 is affected by aflatoxin B1 [PMID 27153756]; all-trans-retinoic acid [PMID 17051635, 33167477]; alpha-naphthoflavone [PMID 23152189]; amphotericin B [PMID 16189267]; antimycin A [PMID 33512557]; aristolochic acid A [PMID 33212167]; arsenite(3-) [PMID 32406909]; artenimol; azaspiracid [PMID 28939011]; beauvericin [PMID 32407736]; benzatropine [PMID 34122009]; benzene [PMID 19162166]; benzo[a]pyrene [PMID 21632981, 25435355, 27901495]; benzo[a]pyrene diol epoxide I [PMID 19150397]; bis(2-ethylhexyl) phthalate [PMID 31163220]; bisphenol A [PMID 21786754, 30903817, 32145629, 34186270, 35999755, 37567409]; bisphenol F [PMID 34186270]; cadmium atom [PMID 10866824, 24376830]; cadmium dichloride [PMID 23828170, 24527689]; caffeine [PMID 35688186]; carbamazepine [PMID 25979313]; chloropicrin [PMID 26352163, 28476498]; cisplatin [PMID 27594783]; cobalt dichloride [PMID 17553155, 19502547, 22202117, 23958427, 24386269, 25100165]; cobalt(2+) sulfate [PMID 19502547].
PGK1 is affected by coumarin [PMID 35688186]; coumestrol [PMID 19167446]; cyclosporin A [PMID 21163907, 25562108]; deguelin [PMID 33512557]; delphinidin [PMID 18603805]; desferrioxamine B [PMID 19515424, 22447124, 23958427, 34998824]; diallyl trisulfide [PMID 16344271]; dimercaprol [PMID 26598702]; dioxygen [PMID 10866824, 15225644, 19502547, 19695866, 20042640, 20880076 and 6 more]; diuron [PMID 35967413]; doxorubicin [PMID 29803840]; enniatin [PMID 32407736]; enzyme inhibitor [PMID 23301498]; ethanol [PMID 28986285]; ethyl methanesulfonate [PMID 23649840]; ferric ammonium citrate [PMID 19515424]; folic acid [PMID 17320366]; formaldehyde [PMID 23649840]; genistein [PMID 26865667]; graphite [PMID 22157353]; hydrogen peroxide [PMID 18603805]; ivermectin [PMID 32959892]; lithocholic acid [PMID 21224350]; menadione [PMID 20044591]; methyl methanesulfonate [PMID 23649840].
PGK1 is affected by methylmercury chloride [PMID 23179753, 27188386]; motexafin gadolinium [PMID 16357179]; nickel atom [PMID 25583101]; nickel dichloride [PMID 11250053]; nickel sulfate [PMID 16100012, 17382205, 18202158]; niclosamide [PMID 36318118]; ochratoxin A [PMID 19287073]; ozone [PMID 35430440]; paracetamol [PMID 21420995]; phenobarbital [PMID 16510358, 19159669]; quartz [PMID 27917503]; quercetin [PMID 19207037, 19729006, 21632981]; retinoid [PMID 28886987]; ribonucleotide; silicon dioxide [PMID 25895662]; sodium arsenite [PMID 20886546, 23648393, 28595984, 29319823, 34032870]; sunitinib [PMID 31533062]; temozolomide [PMID 31758290]; tetraethylenepentamine [PMID 25100165]; thapsigargin [PMID 22378314]; thimerosal [PMID 27188386]; torkinib [PMID 30679557]; tunicamycin [PMID 22378314]; valproic acid [PMID 23179753, 24383497, 24935251, 27188386]; vandetanib [PMID 16052530].
PGK1 is affected by vorinostat [PMID 27188386]; zinc acetate [PMID 16357179]; zinc dichloride [PMID 22202117]; zinc sulfate [PMID 15226459].
PGK1 is in a complex with G3BP1.